APBB1 (amyloid beta precursor protein binding family B member 1)
Homo sapiens, OmniPath curated transcription factor targets

Targets, with the resources that list them (1):
- GMPS (guanosine monophosphate synthase): CollecTRI, TRRUST; PMID 21453247
